Reaction: (5-glutamyl)-peptide:amino-acid 5-glutamyltransferase
KEGG reaction R03916

[Equation]
R-S-Glutathione + H2O <=> R-S-Cysteinylglycine + L-Glutamate

[Compounds]
  H2O (C00001, H2O)
  L-Glutamate (C00025, C5H9NO4)
  R-S-Glutathione (C02320, C10H16N3O6SR)
  R-S-Cysteinylglycine (C05729, C5H9N2O3SR)

[Substrate-product pairs]
  R-S-Glutathione / R-S-Cysteinylglycine (RC00064)
  L-Glutamate / R-S-Glutathione (RC00090)

[Pathways]
  Glutathione metabolism (map00480)
  Metabolic pathways (map01100)

[Enzymes]
  gamma-glutamyltransferase (EC 2.3.2.2)

[Orthologs]
  gamma-glutamyltranspeptidase / glutathione hydrolase (ggt, K00681): human GGT6, GGT1, GGT7, GGT5; budding yeast ECM38; E. coli ggt
  gamma-glutamyltranspeptidase / glutathione hydrolase / leukotriene-C4 hydrolase (GGT1_5, CD224, K18592): human GGT2, GGT1, GGT5; Arabidopsis GGT3, GGT4, GGT1, GGT2

[Cross-references]
  RHEA: 59471
